Molybdopterin biosynthesis in Listeria monocytogenes serovar 1/2a (strain ATCC BAA-679 / EGD-e)

Class: Cofactor biosynthesis

Member: GTP 3',8-cyclase, gene moaA (lmo1047), UniProt Q8Y870, EC 4.1.99.22
  GTP + AH2 + S-adenosyl-L-methionine = (8S)-3',8-cyclo-7,8-dihydroguanosine 5'-triphosphate + 5'-deoxyadenosine + L-methionine + A + H(+) [RHEA:49576]
  Cofactors: [4Fe-4S] cluster
  Function: Catalyzes the cyclization of GTP to (8S)-3',8-cyclo-7,8-dihydroguanosine 5'-triphosphate.
  Evidence for the pathway: by sequence model
Member: Cyclic pyranopterin monophosphate synthase, gene moaC (lmo1046), UniProt Q8Y871, EC 4.6.1.17
  (8S)-3',8-cyclo-7,8-dihydroguanosine 5'-triphosphate = cyclic pyranopterin phosphate + diphosphate [RHEA:49580]
  Evidence for the pathway: by sequence model
